Organism: Saccharomyces cerevisiae S288C
Source: Saccharomyces Genome Database

Activated targets (5):
- PHO5 (YBR093C), acid phosphatase PHO5
- HTB1 (YDR224C), histone H2B: Western blot, mitotic cell cycle
- PHO81 (YGR233C), Pho81p
- ARN1 (YHL040C), siderophore transporter
- PHO84 (YML123C), phosphate transporter PHO84

Regulator: BRE1
Regulator gene: YDL074C, E3 ubiquitin-protein ligase BRE1
